# MIR155HG
Organism: Homo sapiens
Identifier: C0HMA1
Protein name: HSPA8-interacting micropeptide miPEP155

Regulation collected from pathway and interaction resources:
SMAD4 (SMAD family member 4) activates MIR155HG [SPIKE; PMID 18794355]
AR (Androgen receptor) regulates transcription of MIR155HG [HTRIdb; PMID 20610535]
FOXP3 (Forkhead box protein P3) regulates transcription of MIR155HG [HTRIdb; PMID 20554955]
STAT3 (Signal transducer and activator of transcription 3) represses transcription of MIR155HG [ExTRI, NTNU.Curated; PMID 20435894]

Intercellular roles and location: intracellular